GOLGA8B (Homo sapiens): relations recorded in Comparative Toxicogenomics Database

GOLGA8B is affected by Copper [PMID 20971185]; DDT [PMID 25014179]; Resveratrol [PMID 23557933]; Vincristine [PMID 23649840]; acrolein [PMID 32699268, 32845096]; acrylamide [PMID 32763439]; aflatoxin B1 [PMID 27153756]; alpha-pinene [PMID 32699268]; benzo[a]pyrene [PMID 27901495]; cyclosporin A [PMID 27989131]; doxorubicin [PMID 29803840]; hydrogen peroxide [PMID 21179406]; nickel sulfate [PMID 22714537]; ozone [PMID 32699268, 32845096]; sodium arsenite [PMID 34032870]; trichostatin A [PMID 24935251]; tris(2-butoxyethyl) phosphate [PMID 29024780]; valproic acid [PMID 24935251]; volatile organic compound [PMID 32699268].